Putative cardiolipin synthase ybhO (ybhO, b0789, UniProt P0AA84); also called CL synthase (part 2 of 2)

Organism: Escherichia coli K-12 MG1655

Metabolites
CL(16:0/15:0cyclo/19:0cycv8c/16:0); CL(16:0/15:0cyclo/19:0cycv8c/19:0cycv8c); CL(16:0/16:0/14:0/14:0); CL(16:0/16:0/14:0/16:1(9Z)); CL(16:0/16:0/14:0/17:0cycw7c); CL(16:0/16:0/14:0/18:1(9Z)); CL(16:0/16:0/14:0/19:0cycv8c); CL(16:0/16:0/16:0/16:0); CL(16:0/16:0/16:0/16:1(9Z)); CL(16:0/16:0/16:0/17:0cycw7c); CL(16:0/16:0/16:0/18:1(9Z)); CL(16:0/16:0/16:0/19:0cycv8c); CL(16:0/16:0/16:1(9Z)/14:0); CL(16:0/16:0/16:1(9Z)/15:0cyclo); CL(16:0/16:0/16:1(9Z)/16:0); CL(16:0/16:0/16:1(9Z)/16:1(9Z)); CL(16:0/16:0/16:1(9Z)/17:0cycw7c); CL(16:0/16:0/16:1(9Z)/18:1(9Z)); CL(16:0/16:0/16:1(9Z)/19:0cycv8c); CL(16:0/16:0/17:0cycw7c/14:0); CL(16:0/16:0/17:0cycw7c/15:0cyclo); CL(16:0/16:0/17:0cycw7c/16:0); CL(16:0/16:0/17:0cycw7c/16:1(9Z)); CL(16:0/16:0/17:0cycw7c/17:0cycw7c); CL(16:0/16:0/17:0cycw7c/18:1(9Z)); CL(16:0/16:0/17:0cycw7c/19:0cycv8c); CL(16:0/16:0/18:1(9Z)/14:0); CL(16:0/16:0/18:1(9Z)/15:0cyclo); CL(16:0/16:0/18:1(9Z)/16:0); CL(16:0/16:0/18:1(9Z)/16:1(9Z)); CL(16:0/16:0/18:1(9Z)/17:0cycw7c); CL(16:0/16:0/18:1(9Z)/18:1(9Z)); CL(16:0/16:0/18:1(9Z)/19:0cycv8c); CL(16:0/16:0/19:0cycv8c/14:0); CL(16:0/16:0/19:0cycv8c/15:0cyclo); CL(16:0/16:0/19:0cycv8c/16:0); CL(16:0/16:0/19:0cycv8c/16:1(9Z)); CL(16:0/16:0/19:0cycv8c/17:0cycw7c); CL(16:0/16:0/19:0cycv8c/18:1(9Z)); CL(16:0/16:1(9Z)/14:0/14:0); CL(16:0/16:1(9Z)/14:0/16:0); CL(16:0/16:1(9Z)/14:0/16:1(9Z)); CL(16:0/16:1(9Z)/16:0/14:0); CL(16:0/16:1(9Z)/16:0/16:1(9Z)); CL(16:0/16:1(9Z)/16:0/17:0cycw7c); CL(16:0/16:1(9Z)/16:0/18:1(9Z)); CL(16:0/16:1(9Z)/16:0/19:0cycv8c); CL(16:0/16:1(9Z)/16:1(9Z)/14:0); CL(16:0/16:1(9Z)/16:1(9Z)/16:0); CL(16:0/16:1(9Z)/16:1(9Z)/16:1(9Z)); CL(16:0/16:1(9Z)/16:1(9Z)/17:0cycw7c); CL(16:0/16:1(9Z)/16:1(9Z)/18:1(9Z)); CL(16:0/16:1(9Z)/16:1(9Z)/19:0cycv8c); CL(16:0/16:1(9Z)/17:0cycw7c/16:0); CL(16:0/16:1(9Z)/17:0cycw7c/16:1(9Z)); CL(16:0/16:1(9Z)/17:0cycw7c/17:0cycw7c); CL(16:0/16:1(9Z)/18:1(9Z)/16:0); CL(16:0/16:1(9Z)/18:1(9Z)/16:1(9Z)); CL(16:0/16:1(9Z)/18:1(9Z)/18:1(9Z)); CL(16:0/16:1(9Z)/19:0cycv8c/16:0); CL(16:0/16:1(9Z)/19:0cycv8c/16:1(9Z)); CL(16:0/16:1(9Z)/19:0cycv8c/19:0cycv8c); CL(16:0/17:0cycw7c/14:0/16:0); CL(16:0/17:0cycw7c/14:0/17:0cycw7c); CL(16:0/17:0cycw7c/16:0/14:0); CL(16:0/17:0cycw7c/16:0/17:0cycw7c); CL(16:0/17:0cycw7c/16:1(9Z)/16:1(9Z)); CL(16:0/17:0cycw7c/16:1(9Z)/17:0cycw7c); CL(16:0/17:0cycw7c/17:0cycw7c/14:0); CL(16:0/17:0cycw7c/17:0cycw7c/16:1(9Z)); CL(16:0/17:0cycw7c/17:0cycw7c/17:0cycw7c); CL(16:0/17:0cycw7c/17:0cycw7c/18:1(9Z)); CL(16:0/17:0cycw7c/17:0cycw7c/19:0cycv8c); CL(16:0/17:0cycw7c/18:1(9Z)/17:0cycw7c); CL(16:0/17:0cycw7c/18:1(9Z)/18:1(9Z)); CL(16:0/17:0cycw7c/19:0cycv8c/17:0cycw7c); CL(16:0/17:0cycw7c/19:0cycv8c/19:0cycv8c); CL(16:0/18:1(9Z)/14:0/14:0); CL(16:0/18:1(9Z)/14:0/16:0); CL(16:0/18:1(9Z)/14:0/18:1(9Z)); CL(16:0/18:1(9Z)/16:0/14:0); CL(16:0/18:1(9Z)/16:0/17:0cycw7c); CL(16:0/18:1(9Z)/16:0/18:1(9Z)); CL(16:0/18:1(9Z)/16:0/19:0cycv8c); CL(16:0/18:1(9Z)/16:1(9Z)/16:1(9Z)); CL(16:0/18:1(9Z)/16:1(9Z)/18:1(9Z)); CL(16:0/18:1(9Z)/17:0cycw7c/16:0); CL(16:0/18:1(9Z)/17:0cycw7c/17:0cycw7c); CL(16:0/18:1(9Z)/17:0cycw7c/18:1(9Z)); CL(16:0/18:1(9Z)/18:1(9Z)/14:0); CL(16:0/18:1(9Z)/18:1(9Z)/16:0); CL(16:0/18:1(9Z)/18:1(9Z)/16:1(9Z)); CL(16:0/18:1(9Z)/18:1(9Z)/17:0cycw7c); CL(16:0/18:1(9Z)/18:1(9Z)/18:1(9Z)); CL(16:0/18:1(9Z)/18:1(9Z)/19:0cycv8c); CL(16:0/18:1(9Z)/19:0cycv8c/16:0); CL(16:0/18:1(9Z)/19:0cycv8c/18:1(9Z)); CL(16:0/18:1(9Z)/19:0cycv8c/19:0cycv8c); CL(16:0/19:0cycv8c/14:0/14:0); CL(16:0/19:0cycv8c/14:0/16:0); CL(16:0/19:0cycv8c/14:0/19:0cycv8c); CL(16:0/19:0cycv8c/16:0/14:0); CL(16:0/19:0cycv8c/16:0/17:0cycw7c); CL(16:0/19:0cycv8c/16:1(9Z)/16:1(9Z)); CL(16:0/19:0cycv8c/16:1(9Z)/19:0cycv8c); CL(16:0/19:0cycv8c/17:0cycw7c/16:0); CL(16:0/19:0cycv8c/17:0cycw7c/17:0cycw7c); CL(16:0/19:0cycv8c/17:0cycw7c/19:0cycv8c); CL(16:0/19:0cycv8c/18:1(9Z)/18:1(9Z)); CL(16:0/19:0cycv8c/18:1(9Z)/19:0cycv8c); CL(16:0/19:0cycv8c/19:0cycv8c/14:0); CL(16:0/19:0cycv8c/19:0cycv8c/16:1(9Z)); CL(16:0/19:0cycv8c/19:0cycv8c/17:0cycw7c); CL(16:0/19:0cycv8c/19:0cycv8c/18:1(9Z)); CL(16:1(9Z)/14:0(3-OH)/16:1(9Z)/14:0(3-OH)); CL(16:1(9Z)/14:0/14:0/16:1(9Z)); CL(16:1(9Z)/14:0/14:0/18:1(9Z)); CL(16:1(9Z)/14:0/14:0/19:0cycv8c); CL(16:1(9Z)/14:0/16:1(9Z)/14:0); CL(16:1(9Z)/14:0/17:0cycw7c/17:0cycw7c); CL(16:1(9Z)/14:0/18:1(9Z)/14:0); CL(16:1(9Z)/14:0/18:1(9Z)/18:1(9Z)); CL(16:1(9Z)/14:0/19:0cycv8c/14:0); CL(16:1(9Z)/14:0/19:0cycv8c/19:0cycv8c); CL(16:1(9Z)/15:0cyclo/14:0/15:0cyclo); CL(16:1(9Z)/15:0cyclo/14:0/16:1(9Z)); CL(16:1(9Z)/15:0cyclo/15:0cyclo/14:0); CL(16:1(9Z)/15:0cyclo/15:0cyclo/17:0cycw7c); CL(16:1(9Z)/15:0cyclo/15:0cyclo/18:1(9Z)); CL(16:1(9Z)/15:0cyclo/15:0cyclo/19:0cycv8c); CL(16:1(9Z)/15:0cyclo/16:0/16:1(9Z)); CL(16:1(9Z)/15:0cyclo/16:1(9Z)/14:0); CL(16:1(9Z)/15:0cyclo/16:1(9Z)/15:0cyclo); CL(16:1(9Z)/15:0cyclo/16:1(9Z)/16:0); CL(16:1(9Z)/15:0cyclo/16:1(9Z)/16:1(9Z)); CL(16:1(9Z)/15:0cyclo/16:1(9Z)/17:0cycw7c); CL(16:1(9Z)/15:0cyclo/16:1(9Z)/18:1(9Z)); CL(16:1(9Z)/15:0cyclo/16:1(9Z)/19:0cycv8c); CL(16:1(9Z)/15:0cyclo/17:0cycw7c/15:0cyclo); CL(16:1(9Z)/15:0cyclo/17:0cycw7c/16:1(9Z)); CL(16:1(9Z)/15:0cyclo/17:0cycw7c/17:0cycw7c); CL(16:1(9Z)/15:0cyclo/18:1(9Z)/15:0cyclo); CL(16:1(9Z)/15:0cyclo/18:1(9Z)/16:1(9Z)); CL(16:1(9Z)/15:0cyclo/18:1(9Z)/18:1(9Z)); CL(16:1(9Z)/15:0cyclo/19:0cycv8c/15:0cyclo); CL(16:1(9Z)/15:0cyclo/19:0cycv8c/16:1(9Z)); CL(16:1(9Z)/15:0cyclo/19:0cycv8c/19:0cycv8c); CL(16:1(9Z)/16:0/14:0/14:0); CL(16:1(9Z)/16:0/14:0/16:0); CL(16:1(9Z)/16:0/14:0/16:1(9Z)); CL(16:1(9Z)/16:0/16:0/14:0); CL(16:1(9Z)/16:0/16:0/17:0cycw7c); CL(16:1(9Z)/16:0/16:0/18:1(9Z)); CL(16:1(9Z)/16:0/16:0/19:0cycv8c); CL(16:1(9Z)/16:0/16:1(9Z)/14:0); CL(16:1(9Z)/16:0/16:1(9Z)/16:0); CL(16:1(9Z)/16:0/16:1(9Z)/16:1(9Z)); CL(16:1(9Z)/16:0/16:1(9Z)/17:0cycw7c); CL(16:1(9Z)/16:0/16:1(9Z)/18:1(9Z)); CL(16:1(9Z)/16:0/16:1(9Z)/19:0cycv8c); CL(16:1(9Z)/16:0/17:0cycw7c/16:0); CL(16:1(9Z)/16:0/17:0cycw7c/16:1(9Z)); CL(16:1(9Z)/16:0/17:0cycw7c/17:0cycw7c); CL(16:1(9Z)/16:0/18:1(9Z)/16:0); CL(16:1(9Z)/16:0/18:1(9Z)/16:1(9Z)); CL(16:1(9Z)/16:0/18:1(9Z)/18:1(9Z)); CL(16:1(9Z)/16:0/19:0cycv8c/16:0); CL(16:1(9Z)/16:0/19:0cycv8c/16:1(9Z)); CL(16:1(9Z)/16:0/19:0cycv8c/19:0cycv8c); CL(16:1(9Z)/16:1(9Z)/14:0/14:0); CL(16:1(9Z)/16:1(9Z)/14:0/15:0cyclo); CL(16:1(9Z)/16:1(9Z)/14:0/16:0); CL(16:1(9Z)/16:1(9Z)/14:0/16:1(9Z)); CL(16:1(9Z)/16:1(9Z)/14:0/17:0cycw7c); CL(16:1(9Z)/16:1(9Z)/14:0/18:1(9Z)); CL(16:1(9Z)/16:1(9Z)/14:0/19:0cycv8c); CL(16:1(9Z)/16:1(9Z)/16:1(9Z)/14:0); CL(16:1(9Z)/16:1(9Z)/16:1(9Z)/17:0cycw7c); CL(16:1(9Z)/16:1(9Z)/16:1(9Z)/18:1(9Z)); CL(16:1(9Z)/16:1(9Z)/16:1(9Z)/19:0cycv8c); CL(16:1(9Z)/16:1(9Z)/17:0cycw7c/14:0); CL(16:1(9Z)/16:1(9Z)/17:0cycw7c/15:0cyclo); CL(16:1(9Z)/16:1(9Z)/17:0cycw7c/16:0); CL(16:1(9Z)/16:1(9Z)/17:0cycw7c/16:1(9Z)); CL(16:1(9Z)/16:1(9Z)/17:0cycw7c/17:0cycw7c); CL(16:1(9Z)/16:1(9Z)/17:0cycw7c/18:1(9Z)); CL(16:1(9Z)/16:1(9Z)/17:0cycw7c/19:0cycv8c); CL(16:1(9Z)/16:1(9Z)/18:1(9Z)/14:0); CL(16:1(9Z)/16:1(9Z)/18:1(9Z)/15:0cyclo); CL(16:1(9Z)/16:1(9Z)/18:1(9Z)/16:0); CL(16:1(9Z)/16:1(9Z)/18:1(9Z)/16:1(9Z)); CL(16:1(9Z)/16:1(9Z)/18:1(9Z)/17:0cycw7c); CL(16:1(9Z)/16:1(9Z)/18:1(9Z)/18:1(9Z)); CL(16:1(9Z)/16:1(9Z)/18:1(9Z)/19:0cycv8c); CL(16:1(9Z)/16:1(9Z)/19:0cycv8c/14:0); CL(16:1(9Z)/16:1(9Z)/19:0cycv8c/15:0cyclo); CL(16:1(9Z)/16:1(9Z)/19:0cycv8c/16:0); CL(16:1(9Z)/16:1(9Z)/19:0cycv8c/16:1(9Z)); CL(16:1(9Z)/16:1(9Z)/19:0cycv8c/17:0cycw7c); CL(16:1(9Z)/16:1(9Z)/19:0cycv8c/18:1(9Z)); CL(16:1(9Z)/16:1(9Z)/19:0cycv8c/19:0cycv8c); CL(16:1(9Z)/17:0cycw7c/14:0/16:1(9Z)); CL(16:1(9Z)/17:0cycw7c/14:0/17:0cycw7c); CL(16:1(9Z)/17:0cycw7c/16:1(9Z)/14:0); CL(16:1(9Z)/17:0cycw7c/16:1(9Z)/17:0cycw7c); CL(16:1(9Z)/17:0cycw7c/17:0cycw7c/14:0); CL(16:1(9Z)/17:0cycw7c/17:0cycw7c/16:1(9Z)); CL(16:1(9Z)/17:0cycw7c/17:0cycw7c/17:0cycw7c); CL(16:1(9Z)/17:0cycw7c/17:0cycw7c/18:1(9Z)); CL(16:1(9Z)/17:0cycw7c/17:0cycw7c/19:0cycv8c); CL(16:1(9Z)/17:0cycw7c/18:1(9Z)/17:0cycw7c); CL(16:1(9Z)/17:0cycw7c/18:1(9Z)/18:1(9Z)); CL(16:1(9Z)/17:0cycw7c/19:0cycv8c/17:0cycw7c); CL(16:1(9Z)/17:0cycw7c/19:0cycv8c/19:0cycv8c); CL(16:1(9Z)/18:1(9Z)/14:0/14:0); CL(16:1(9Z)/18:1(9Z)/14:0/16:1(9Z)); CL(16:1(9Z)/18:1(9Z)/14:0/18:1(9Z)); CL(16:1(9Z)/18:1(9Z)/16:1(9Z)/14:0); CL(16:1(9Z)/18:1(9Z)/16:1(9Z)/17:0cycw7c); CL(16:1(9Z)/18:1(9Z)/16:1(9Z)/18:1(9Z)); CL(16:1(9Z)/18:1(9Z)/16:1(9Z)/19:0cycv8c); CL(16:1(9Z)/18:1(9Z)/17:0cycw7c/16:1(9Z)); CL(16:1(9Z)/18:1(9Z)/17:0cycw7c/17:0cycw7c); CL(16:1(9Z)/18:1(9Z)/17:0cycw7c/18:1(9Z)); CL(16:1(9Z)/18:1(9Z)/18:1(9Z)/14:0); CL(16:1(9Z)/18:1(9Z)/18:1(9Z)/16:1(9Z)); CL(16:1(9Z)/18:1(9Z)/18:1(9Z)/17:0cycw7c); CL(16:1(9Z)/18:1(9Z)/18:1(9Z)/18:1(9Z)); CL(16:1(9Z)/18:1(9Z)/18:1(9Z)/19:0cycv8c); CL(16:1(9Z)/18:1(9Z)/19:0cycv8c/16:1(9Z)); CL(16:1(9Z)/18:1(9Z)/19:0cycv8c/18:1(9Z)); CL(16:1(9Z)/18:1(9Z)/19:0cycv8c/19:0cycv8c); CL(16:1(9Z)/19:0cycv8c/14:0/14:0); CL(16:1(9Z)/19:0cycv8c/14:0/16:1(9Z)); CL(16:1(9Z)/19:0cycv8c/14:0/19:0cycv8c); CL(16:1(9Z)/19:0cycv8c/16:1(9Z)/14:0); CL(16:1(9Z)/19:0cycv8c/16:1(9Z)/17:0cycw7c); CL(16:1(9Z)/19:0cycv8c/16:1(9Z)/19:0cycv8c); CL(16:1(9Z)/19:0cycv8c/17:0cycw7c/16:1(9Z)); CL(16:1(9Z)/19:0cycv8c/17:0cycw7c/17:0cycw7c); CL(16:1(9Z)/19:0cycv8c/17:0cycw7c/19:0cycv8c); CL(16:1(9Z)/19:0cycv8c/18:1(9Z)/18:1(9Z)); CL(16:1(9Z)/19:0cycv8c/18:1(9Z)/19:0cycv8c); CL(16:1(9Z)/19:0cycv8c/19:0cycv8c/14:0); CL(16:1(9Z)/19:0cycv8c/19:0cycv8c/16:1(9Z)); CL(16:1(9Z)/19:0cycv8c/19:0cycv8c/17:0cycw7c); CL(16:1(9Z)/19:0cycv8c/19:0cycv8c/18:1(9Z)); CL(17:0cycw7c/10:0(3-OH)/17:0cycw7c/10:0(3-OH)); CL(17:0cycw7c/12:0(3-OH)/17:0cycw7c/12:0(3-OH)); CL(17:0cycw7c/15:0cyclo/14:0/14:0); CL(17:0cycw7c/15:0cyclo/14:0/17:0cycw7c); CL(17:0cycw7c/15:0cyclo/16:0/17:0cycw7c); CL(17:0cycw7c/15:0cyclo/16:1(9Z)/17:0cycw7c); CL(17:0cycw7c/15:0cyclo/17:0cycw7c/14:0); CL(17:0cycw7c/15:0cyclo/17:0cycw7c/15:0cyclo); CL(17:0cycw7c/15:0cyclo/17:0cycw7c/16:0); CL(17:0cycw7c/15:0cyclo/17:0cycw7c/16:1(9Z)); CL(17:0cycw7c/15:0cyclo/17:0cycw7c/17:0cycw7c); CL(17:0cycw7c/15:0cyclo/17:0cycw7c/18:1(9Z)); CL(17:0cycw7c/15:0cyclo/17:0cycw7c/19:0cycv8c); CL(17:0cycw7c/15:0cyclo/18:1(9Z)/17:0cycw7c); CL(17:0cycw7c/15:0cyclo/19:0cycv8c/17:0cycw7c); CL(17:0cycw7c/16:0/14:0/16:0); CL(17:0cycw7c/16:0/14:0/17:0cycw7c); CL(17:0cycw7c/16:0/16:0/14:0); CL(17:0cycw7c/16:0/16:0/17:0cycw7c); CL(17:0cycw7c/16:0/16:1(9Z)/17:0cycw7c); CL(17:0cycw7c/16:0/17:0cycw7c/14:0); CL(17:0cycw7c/16:0/17:0cycw7c/16:0); CL(17:0cycw7c/16:0/17:0cycw7c/16:1(9Z)); CL(17:0cycw7c/16:0/17:0cycw7c/17:0cycw7c); CL(17:0cycw7c/16:0/17:0cycw7c/18:1(9Z)); CL(17:0cycw7c/16:0/17:0cycw7c/19:0cycv8c); CL(17:0cycw7c/16:0/18:1(9Z)/17:0cycw7c); CL(17:0cycw7c/16:0/19:0cycv8c/17:0cycw7c); CL(17:0cycw7c/16:1(9Z)/14:0/16:1(9Z)); CL(17:0cycw7c/16:1(9Z)/14:0/17:0cycw7c); CL(17:0cycw7c/16:1(9Z)/16:1(9Z)/14:0); CL(17:0cycw7c/16:1(9Z)/17:0cycw7c/14:0); CL(17:0cycw7c/16:1(9Z)/17:0cycw7c/16:1(9Z)); CL(17:0cycw7c/16:1(9Z)/17:0cycw7c/17:0cycw7c); CL(17:0cycw7c/16:1(9Z)/17:0cycw7c/18:1(9Z)); CL(17:0cycw7c/16:1(9Z)/17:0cycw7c/19:0cycv8c); CL(17:0cycw7c/16:1(9Z)/18:1(9Z)/17:0cycw7c); CL(17:0cycw7c/16:1(9Z)/19:0cycv8c/17:0cycw7c); CL(17:0cycw7c/17:0cycw7c/14:0/15:0cyclo); CL(17:0cycw7c/17:0cycw7c/14:0/16:0); CL(17:0cycw7c/17:0cycw7c/14:0/16:1(9Z)); CL(17:0cycw7c/17:0cycw7c/14:0/17:0cycw7c); CL(17:0cycw7c/17:0cycw7c/14:0/18:1(9Z)); CL(17:0cycw7c/17:0cycw7c/14:0/19:0cycv8c); CL(17:0cycw7c/17:0cycw7c/17:0cycw7c/14:0); CL(17:0cycw7c/17:0cycw7c/17:0cycw7c/17:0cycw7c); CL(17:0cycw7c/18:1(9Z)/14:0/14:0); CL(17:0cycw7c/18:1(9Z)/14:0/17:0cycw7c); CL(17:0cycw7c/18:1(9Z)/14:0/18:1(9Z)); CL(17:0cycw7c/18:1(9Z)/17:0cycw7c/14:0); CL(17:0cycw7c/18:1(9Z)/17:0cycw7c/17:0cycw7c); CL(17:0cycw7c/18:1(9Z)/17:0cycw7c/18:1(9Z)); CL(17:0cycw7c/18:1(9Z)/17:0cycw7c/19:0cycv8c); CL(17:0cycw7c/18:1(9Z)/18:1(9Z)/14:0); CL(17:0cycw7c/18:1(9Z)/19:0cycv8c/17:0cycw7c); CL(17:0cycw7c/19:0cycv8c/14:0/14:0); CL(17:0cycw7c/19:0cycv8c/14:0/17:0cycw7c); CL(17:0cycw7c/19:0cycv8c/14:0/19:0cycv8c); CL(17:0cycw7c/19:0cycv8c/17:0cycw7c/14:0); CL(17:0cycw7c/19:0cycv8c/17:0cycw7c/19:0cycv8c); CL(17:0cycw7c/19:0cycv8c/19:0cycv8c/14:0); CL(17:0cycw7c/19:iso/17:0cycw7c/19:iso); CL(18:1(11Z)/19:0/18:1(11Z)/19:0); CL(18:1(9Z)/12:0(3-OH)/18:1(9Z)/12:0(3-OH)); CL(18:1(9Z)/14:0/14:0/14:0); CL(18:1(9Z)/14:0/14:0/17:0cycw7c); CL(18:1(9Z)/14:0/14:0/18:1(9Z)); CL(18:1(9Z)/14:0/14:0/19:0cycv8c); CL(18:1(9Z)/14:0/17:0cycw7c/14:0); CL(18:1(9Z)/14:0/17:0cycw7c/17:0cycw7c); CL(18:1(9Z)/14:0/18:1(9Z)/14:0); CL(18:1(9Z)/14:0/19:0cycv8c/14:0); CL(18:1(9Z)/14:0/19:0cycv8c/19:0cycv8c); CL(18:1(9Z)/15:0cyclo/14:0/15:0cyclo); CL(18:1(9Z)/15:0cyclo/14:0/18:1(9Z)); CL(18:1(9Z)/15:0cyclo/15:0cyclo/14:0); CL(18:1(9Z)/15:0cyclo/15:0cyclo/17:0cycw7c); CL(18:1(9Z)/15:0cyclo/15:0cyclo/19:0cycv8c); CL(18:1(9Z)/15:0cyclo/16:0/18:1(9Z)); CL(18:1(9Z)/15:0cyclo/16:1(9Z)/18:1(9Z)); CL(18:1(9Z)/15:0cyclo/17:0cycw7c/15:0cyclo); CL(18:1(9Z)/15:0cyclo/17:0cycw7c/17:0cycw7c); CL(18:1(9Z)/15:0cyclo/17:0cycw7c/18:1(9Z)); CL(18:1(9Z)/15:0cyclo/18:1(9Z)/14:0); CL(18:1(9Z)/15:0cyclo/18:1(9Z)/15:0cyclo); CL(18:1(9Z)/15:0cyclo/18:1(9Z)/16:0); CL(18:1(9Z)/15:0cyclo/18:1(9Z)/16:1(9Z)); CL(18:1(9Z)/15:0cyclo/18:1(9Z)/17:0cycw7c); CL(18:1(9Z)/15:0cyclo/18:1(9Z)/18:1(9Z)); CL(18:1(9Z)/15:0cyclo/18:1(9Z)/19:0cycv8c); CL(18:1(9Z)/15:0cyclo/19:0cycv8c/15:0cyclo); CL(18:1(9Z)/15:0cyclo/19:0cycv8c/18:1(9Z)); CL(18:1(9Z)/15:0cyclo/19:0cycv8c/19:0cycv8c); CL(18:1(9Z)/16:0/14:0/14:0); CL(18:1(9Z)/16:0/14:0/16:0); CL(18:1(9Z)/16:0/14:0/18:1(9Z)); CL(18:1(9Z)/16:0/16:0/14:0); CL(18:1(9Z)/16:0/16:0/17:0cycw7c); CL(18:1(9Z)/16:0/16:0/19:0cycv8c); CL(18:1(9Z)/16:0/16:1(9Z)/18:1(9Z)); CL(18:1(9Z)/16:0/17:0cycw7c/16:0); CL(18:1(9Z)/16:0/17:0cycw7c/17:0cycw7c); CL(18:1(9Z)/16:0/17:0cycw7c/18:1(9Z)); CL(18:1(9Z)/16:0/18:1(9Z)/14:0); CL(18:1(9Z)/16:0/18:1(9Z)/16:0); CL(18:1(9Z)/16:0/18:1(9Z)/16:1(9Z)); CL(18:1(9Z)/16:0/18:1(9Z)/17:0cycw7c); CL(18:1(9Z)/16:0/18:1(9Z)/18:1(9Z)); CL(18:1(9Z)/16:0/18:1(9Z)/19:0cycv8c); CL(18:1(9Z)/16:0/19:0cycv8c/16:0); CL(18:1(9Z)/16:0/19:0cycv8c/18:1(9Z)); CL(18:1(9Z)/16:0/19:0cycv8c/19:0cycv8c); CL(18:1(9Z)/16:1(9Z)/14:0/14:0); CL(18:1(9Z)/16:1(9Z)/14:0/16:1(9Z)); CL(18:1(9Z)/16:1(9Z)/14:0/18:1(9Z)); CL(18:1(9Z)/16:1(9Z)/16:1(9Z)/14:0); CL(18:1(9Z)/16:1(9Z)/16:1(9Z)/17:0cycw7c); CL(18:1(9Z)/16:1(9Z)/16:1(9Z)/19:0cycv8c); CL(18:1(9Z)/16:1(9Z)/17:0cycw7c/16:1(9Z)); CL(18:1(9Z)/16:1(9Z)/17:0cycw7c/17:0cycw7c); CL(18:1(9Z)/16:1(9Z)/17:0cycw7c/18:1(9Z)); CL(18:1(9Z)/16:1(9Z)/18:1(9Z)/14:0); CL(18:1(9Z)/16:1(9Z)/18:1(9Z)/16:1(9Z)); CL(18:1(9Z)/16:1(9Z)/18:1(9Z)/17:0cycw7c); CL(18:1(9Z)/16:1(9Z)/18:1(9Z)/18:1(9Z)); CL(18:1(9Z)/16:1(9Z)/18:1(9Z)/19:0cycv8c); CL(18:1(9Z)/16:1(9Z)/19:0cycv8c/16:1(9Z)); CL(18:1(9Z)/16:1(9Z)/19:0cycv8c/18:1(9Z)); CL(18:1(9Z)/16:1(9Z)/19:0cycv8c/19:0cycv8c); CL(18:1(9Z)/17:0cycw7c/14:0/14:0); CL(18:1(9Z)/17:0cycw7c/14:0/17:0cycw7c); CL(18:1(9Z)/17:0cycw7c/14:0/18:1(9Z)); CL(18:1(9Z)/17:0cycw7c/17:0cycw7c/14:0); CL(18:1(9Z)/17:0cycw7c/17:0cycw7c/17:0cycw7c); CL(18:1(9Z)/17:0cycw7c/17:0cycw7c/18:1(9Z)); CL(18:1(9Z)/17:0cycw7c/17:0cycw7c/19:0cycv8c); CL(18:1(9Z)/17:0cycw7c/18:1(9Z)/14:0); CL(18:1(9Z)/17:0cycw7c/18:1(9Z)/17:0cycw7c); CL(18:1(9Z)/17:0cycw7c/19:0cycv8c/17:0cycw7c); CL(18:1(9Z)/18:1(9Z)/14:0/14:0); CL(18:1(9Z)/18:1(9Z)/14:0/15:0cyclo); CL(18:1(9Z)/18:1(9Z)/14:0/16:0); CL(18:1(9Z)/18:1(9Z)/14:0/16:1(9Z)); CL(18:1(9Z)/18:1(9Z)/14:0/17:0cycw7c); CL(18:1(9Z)/18:1(9Z)/14:0/18:1(9Z)); CL(18:1(9Z)/18:1(9Z)/14:0/19:0cycv8c); CL(18:1(9Z)/18:1(9Z)/17:0cycw7c/14:0); CL(18:1(9Z)/18:1(9Z)/17:0cycw7c/15:0cyclo); CL(18:1(9Z)/18:1(9Z)/17:0cycw7c/16:0); CL(18:1(9Z)/18:1(9Z)/17:0cycw7c/16:1(9Z)); CL(18:1(9Z)/18:1(9Z)/17:0cycw7c/17:0cycw7c); CL(18:1(9Z)/18:1(9Z)/17:0cycw7c/18:1(9Z)); CL(18:1(9Z)/18:1(9Z)/17:0cycw7c/19:0cycv8c); CL(18:1(9Z)/18:1(9Z)/18:1(9Z)/14:0); CL(18:1(9Z)/18:1(9Z)/18:1(9Z)/17:0cycw7c); CL(18:1(9Z)/18:1(9Z)/18:1(9Z)/18:1(9Z)); CL(18:1(9Z)/18:1(9Z)/19:0cycv8c/14:0); CL(18:1(9Z)/18:1(9Z)/19:0cycv8c/15:0cyclo); CL(18:1(9Z)/18:1(9Z)/19:0cycv8c/16:0); CL(18:1(9Z)/18:1(9Z)/19:0cycv8c/16:1(9Z)); CL(18:1(9Z)/18:1(9Z)/19:0cycv8c/17:0cycw7c); CL(18:1(9Z)/19:0cycv8c/14:0/14:0); CL(18:1(9Z)/19:0cycv8c/14:0/18:1(9Z)); CL(18:1(9Z)/19:0cycv8c/14:0/19:0cycv8c); CL(18:1(9Z)/19:0cycv8c/17:0cycw7c/17:0cycw7c); CL(18:1(9Z)/19:0cycv8c/17:0cycw7c/18:1(9Z)); CL(18:1(9Z)/19:0cycv8c/18:1(9Z)/14:0); CL(18:1(9Z)/19:0cycv8c/18:1(9Z)/17:0cycw7c); CL(18:1(9Z)/19:0cycv8c/19:0cycv8c/14:0); CL(19:0/16:1(9Z)/19:0/16:1(9Z)); CL(19:0/18:1(11Z)/19:0/18:1(11Z)); CL(19:0cycv8c/10:0(3-OH)/19:0cycv8c/10:0(3-OH)); CL(19:0cycv8c/12:0(3-OH)/19:0cycv8c/12:0(3-OH)); CL(19:0cycv8c/14:0/14:0/17:0cycw7c); CL(19:0cycv8c/14:0/14:0/19:0cycv8c); CL(19:0cycv8c/14:0/17:0cycw7c/14:0); CL(19:0cycv8c/14:0/17:0cycw7c/17:0cycw7c); CL(19:0cycv8c/14:0/19:0cycv8c/14:0); CL(19:0cycv8c/15:0cyclo/14:0/15:0cyclo); CL(19:0cycv8c/15:0cyclo/14:0/19:0cycv8c); CL(19:0cycv8c/15:0cyclo/15:0cyclo/14:0); CL(19:0cycv8c/15:0cyclo/15:0cyclo/17:0cycw7c); CL(19:0cycv8c/15:0cyclo/16:0/19:0cycv8c); CL(19:0cycv8c/15:0cyclo/16:1(9Z)/19:0cycv8c); CL(19:0cycv8c/15:0cyclo/17:0cycw7c/15:0cyclo); CL(19:0cycv8c/15:0cyclo/17:0cycw7c/17:0cycw7c); CL(19:0cycv8c/15:0cyclo/18:1(9Z)/19:0cycv8c); CL(19:0cycv8c/15:0cyclo/19:0cycv8c/14:0); CL(19:0cycv8c/15:0cyclo/19:0cycv8c/15:0cyclo); CL(19:0cycv8c/15:0cyclo/19:0cycv8c/16:0); CL(19:0cycv8c/15:0cyclo/19:0cycv8c/16:1(9Z)); CL(19:0cycv8c/15:0cyclo/19:0cycv8c/18:1(9Z)); CL(19:0cycv8c/15:0cyclo/19:0cycv8c/19:0cycv8c); CL(19:0cycv8c/16:0/14:0/14:0); CL(19:0cycv8c/16:0/14:0/16:0); CL(19:0cycv8c/16:0/14:0/19:0cycv8c); CL(19:0cycv8c/16:0/16:0/14:0); CL(19:0cycv8c/16:0/16:0/17:0cycw7c); CL(19:0cycv8c/16:0/16:1(9Z)/19:0cycv8c); CL(19:0cycv8c/16:0/17:0cycw7c/16:0); CL(19:0cycv8c/16:0/17:0cycw7c/17:0cycw7c); CL(19:0cycv8c/16:0/17:0cycw7c/19:0cycv8c); CL(19:0cycv8c/16:0/18:1(9Z)/19:0cycv8c); CL(19:0cycv8c/16:0/19:0cycv8c/14:0); CL(19:0cycv8c/16:0/19:0cycv8c/16:1(9Z)); CL(19:0cycv8c/16:0/19:0cycv8c/17:0cycw7c); CL(19:0cycv8c/16:0/19:0cycv8c/18:1(9Z)); CL(19:0cycv8c/16:1(9Z)/14:0/14:0); CL(19:0cycv8c/16:1(9Z)/14:0/16:1(9Z)); CL(19:0cycv8c/16:1(9Z)/14:0/19:0cycv8c); CL(19:0cycv8c/16:1(9Z)/16:1(9Z)/14:0); CL(19:0cycv8c/16:1(9Z)/16:1(9Z)/17:0cycw7c); CL(19:0cycv8c/16:1(9Z)/17:0cycw7c/16:1(9Z)); CL(19:0cycv8c/16:1(9Z)/17:0cycw7c/17:0cycw7c); CL(19:0cycv8c/16:1(9Z)/17:0cycw7c/19:0cycv8c); CL(19:0cycv8c/16:1(9Z)/18:1(9Z)/19:0cycv8c); CL(19:0cycv8c/16:1(9Z)/19:0cycv8c/14:0); CL(19:0cycv8c/16:1(9Z)/19:0cycv8c/16:1(9Z)); CL(19:0cycv8c/16:1(9Z)/19:0cycv8c/17:0cycw7c); CL(19:0cycv8c/16:1(9Z)/19:0cycv8c/18:1(9Z)); CL(19:0cycv8c/17:0cycw7c/14:0/14:0); CL(19:0cycv8c/17:0cycw7c/14:0/17:0cycw7c); CL(19:0cycv8c/17:0cycw7c/14:0/19:0cycv8c); CL(19:0cycv8c/17:0cycw7c/17:0cycw7c/14:0); CL(19:0cycv8c/17:0cycw7c/17:0cycw7c/19:0cycv8c); CL(19:0cycv8c/17:0cycw7c/19:0cycv8c/14:0); CL(19:0cycv8c/17:0cycw7c/19:0cycv8c/17:0cycw7c); CL(19:0cycv8c/18:1(9Z)/14:0/14:0); CL(19:0cycv8c/18:1(9Z)/14:0/18:1(9Z)); CL(19:0cycv8c/18:1(9Z)/14:0/19:0cycv8c); CL(19:0cycv8c/18:1(9Z)/17:0cycw7c/17:0cycw7c); CL(19:0cycv8c/18:1(9Z)/17:0cycw7c/18:1(9Z)); CL(19:0cycv8c/18:1(9Z)/18:1(9Z)/14:0); CL(19:0cycv8c/18:1(9Z)/18:1(9Z)/17:0cycw7c); CL(19:0cycv8c/18:1(9Z)/19:0cycv8c/14:0); CL(19:0cycv8c/19:0cycv8c/14:0/14:0); CL(19:0cycv8c/19:0cycv8c/14:0/15:0cyclo); CL(19:0cycv8c/19:0cycv8c/14:0/16:0); CL(19:0cycv8c/19:0cycv8c/14:0/16:1(9Z)); CL(19:0cycv8c/19:0cycv8c/14:0/17:0cycw7c); CL(19:0cycv8c/19:0cycv8c/14:0/18:1(9Z)); CL(19:0cycv8c/19:0cycv8c/14:0/19:0cycv8c); CL(19:0cycv8c/19:0cycv8c/17:0cycw7c/14:0); CL(19:0cycv8c/19:0cycv8c/17:0cycw7c/16:0); CL(19:0cycv8c/19:0cycv8c/17:0cycw7c/16:1(9Z)); CL(19:0cycv8c/19:0cycv8c/17:0cycw7c/17:0cycw7c); CL(19:0cycv8c/19:0cycv8c/19:0cycv8c/14:0); CL(19:1(9Z)/16:1(9Z)/19:1(9Z)/16:1(9Z)); CL(19:iso/10:0(3-OH)/19:iso/10:0(3-OH)); CL(19:iso/10:0/19:iso/10:0); CL(19:iso/12:0(3-OH)/19:iso/12:0(3-OH)); CL(19:iso/12:0/19:iso/12:0); CL(19:iso/14:0(3-OH)/19:iso/14:0(3-OH)); CL(19:iso/14:0/19:iso/14:0); CL(19:iso/17:0cycw7c/19:0/19:0); CL(19:iso/19:iso/19:iso/19:iso); Cytidine monophosphate; Ethanolamine; Glycerol; PE(15:0/17:0cycw7c); PE(19:0/19:0); PG(10:0(3-OH)/10:0(3-OH)); PG(10:0(3-OH)/10:0); PG(10:0(3-OH)/12:0(3-OH)); PG(10:0(3-OH)/12:0); PG(10:0(3-OH)/14:0(3-OH)); PG(10:0(3-OH)/14:0); PG(10:0(3-OH)/15:0); PG(10:0(3-OH)/15:0cyclo); PG(10:0(3-OH)/16:0); PG(10:0(3-OH)/16:1(9Z)); PG(10:0(3-OH)/17:0cycw7c); PG(10:0(3-OH)/18:1(9Z)); PG(10:0(3-OH)/19:0cycv8c); PG(10:0(3-OH)/19:iso); PG(10:0/10:0(3-OH)); PG(10:0/12:0(3-OH)); PG(10:0/14:0(3-OH)); PG(10:0/19:iso); PG(12:0(3-OH)/10:0(3-OH)); PG(12:0(3-OH)/10:0); PG(12:0(3-OH)/12:0(3-OH)); PG(12:0(3-OH)/12:0); PG(12:0(3-OH)/14:0(3-OH)); PG(12:0(3-OH)/14:0); PG(12:0(3-OH)/15:0); PG(12:0(3-OH)/15:0cyclo); PG(12:0(3-OH)/16:0); PG(12:0(3-OH)/16:1(9Z)); PG(12:0(3-OH)/17:0cycw7c); PG(12:0(3-OH)/18:1(9Z)); PG(12:0(3-OH)/19:0cycv8c); PG(12:0(3-OH)/19:iso); PG(12:0/10:0(3-OH)); PG(12:0/12:0(3-OH)); PG(12:0/12:0); PG(12:0/14:0(3-OH)); PG(12:0/19:iso); PG(14:0(3-OH)/10:0(3-OH)); PG(14:0(3-OH)/10:0); PG(14:0(3-OH)/12:0(3-OH)); PG(14:0(3-OH)/12:0); PG(14:0(3-OH)/14:0(3-OH)); PG(14:0(3-OH)/14:0); PG(14:0(3-OH)/15:0); PG(14:0(3-OH)/15:0cyclo); PG(14:0(3-OH)/16:0); PG(14:0(3-OH)/16:1(9Z)); PG(14:0(3-OH)/17:0cycw7c); PG(14:0(3-OH)/18:1(9Z)); PG(14:0(3-OH)/19:0cycv8c); PG(14:0(3-OH)/19:iso); PG(14:0/10:0(3-OH)); PG(14:0/12:0(3-OH)); PG(14:0/14:0(3-OH)); PG(14:0/14:0); PG(14:0/16:0); PG(14:0/16:1(9Z)); PG(14:0/17:0); PG(14:0/17:0cycw7c); PG(14:0/18:1(11Z)); PG(14:0/19:0); PG(14:0/19:iso); PG(14:1(7Z)/14:1(7Z)); PG(15:0/10:0(3-OH)); PG(15:0/12:0(3-OH)); PG(15:0/14:0(3-OH)); PG(15:0/16:1); PG(15:0/17:0cycw7c); PG(15:0/19:iso); PG(15:0cyclo/10:0(3-OH)); PG(15:0cyclo/12:0(3-OH)); PG(15:0cyclo/14:0(3-OH)); PG(15:0cyclo/15:0cyclo); PG(15:0cyclo/19:iso); PG(16:0/10:0(3-OH)); PG(16:0/12:0(3-OH)); PG(16:0/14:0(3-OH)); PG(16:0/14:0); PG(16:0/16:0); PG(16:0/16:1(9Z)); PG(16:0/17:0); PG(16:0/17:0cycw7c); PG(16:0/18:0); PG(16:0/18:1(11Z)); PG(16:0/19:0); PG(16:0/19:0cycw8c); PG(16:0/19:iso); PG(16:1(9Z)/10:0(3-OH)); PG(16:1(9Z)/12:0(3-OH)); PG(16:1(9Z)/14:0(3-OH)); PG(16:1(9Z)/14:0); PG(16:1(9Z)/16:0); PG(16:1(9Z)/16:1(9Z)); PG(16:1(9Z)/17:0); PG(16:1(9Z)/18:1(11Z)); PG(16:1(9Z)/19:0); PG(16:1(9Z)/19:0cycv8c); PG(16:1(9Z)/19:iso); PG(17:0/14:0); PG(17:0/16:0); PG(17:0/16:1(9Z)); PG(17:0/17:0); PG(17:0/18:1(11Z)); PG(17:0/19:0); PG(17:0cycw7c/10:0(3-OH)); PG(17:0cycw7c/12:0(3-OH)); PG(17:0cycw7c/14:0(3-OH)); PG(17:0cycw7c/19:iso); PG(18:0/18:0); PG(18:1(11Z)/14:0); PG(18:1(11Z)/16:0); PG(18:1(11Z)/16:1(9Z)); PG(18:1(11Z)/17:0); PG(18:1(11Z)/18:1(11Z)); PG(18:1(11Z)/19:0); PG(18:1(9Z)/10:0(3-OH)); PG(18:1(9Z)/12:0(3-OH)); PG(18:1(9Z)/14:0(3-OH)); PG(18:1(9Z)/15:0cyclo); PG(18:1(9Z)/16:0); PG(18:1(9Z)/16:1(9Z)); PG(18:1(9Z)/18:1(9Z)); PG(18:1(9Z)/19:iso); PG(18:2(9Z,12Z)/18:2(9Z,12Z)); PG(19:0/14:0); PG(19:0/16:0); PG(19:0/16:1(9Z)); PG(19:0/17:0); PG(19:0/18:1(11Z)); PG(19:0/19:0); PG(19:0cycv8c/10:0(3-OH)); PG(19:0cycv8c/12:0(3-OH)); PG(19:0cycv8c/14:0(3-OH)); PG(19:0cycv8c/19:iso); PG(19:1(9Z)/16:1(9Z)); PG(19:iso/10:0(3-OH)); PG(19:iso/10:0); PG(19:iso/12:0(3-OH)); PG(19:iso/12:0); PG(19:iso/14:0(3-OH)); PG(19:iso/14:0); PG(19:iso/15:0); PG(19:iso/15:0cyclo); PG(19:iso/16:0); PG(19:iso/16:1(9Z)); PG(19:iso/17:0cycw7c); PG(19:iso/18:1(9Z)); PG(19:iso/19:0cycv8c); PG(19:iso/19:iso); PS(14:0/18:1(11Z))